(S,S)-tartrate(out) = (S,S)-tartrate(in)
Rhea reaction RHEA:35199

Left side:
- (S,S)-tartrate [D-tartrate(2−)] (outside): CHEBI:30927; formula C4H4O6, charge -2; SMILES O=C([O-])[C@@H](O)[C@H](O)C(=O)[O-]
Right side:
- (S,S)-tartrate [D-tartrate(2−)] (inside): CHEBI:30927; formula C4H4O6, charge -2; SMILES O=C([O-])[C@@H](O)[C@H](O)C(=O)[O-]
Reaction SMILES (left to right): O=C([O-])[C@@H](O)[C@H](O)C(=O)[O-]>>O=C([O-])[C@@H](O)[C@H](O)C(=O)[O-]
Status: approved, transport across a membrane, chemically balanced.
